MNXR137231: Very long-chain fatty acyl-CoA synthetase

Reaction: C26-acid (MNXM10852) + ATP (MNXM3) + CoA (MNXM727276) = diphosphate (MNXM11) + C26-CoA (MNXM145631) + AMP (MNXM728294)
Not balanced or not checked.

The same reaction in each source database:
- ModelSEED rxn12946 (Very long-chain fatty acyl-CoA synthetase; FAT1_7): ATP + CoA + C26-acid = PPi + AMP + C26-CoA
